A KEGG ortholog group

Name of this ortholog: stage II sporulation protein B
KEGG ortholog K06380
Symbol: spoIIB

[Genes in model organisms]
* Bacillus subtilis subsp. subtilis 168: spoIIB
